MNXR184849: 5-methyltetrahydrofolate:corrinoid/iron-sulfur protein Co-methyltransferase

Reaction: a [Co(I) methanol-specific corrinoid protein] = a tetrahydrofolate + a [methyl-Co(III) corrinoid Fe-S protein]
Not balanced or not checked.
EC numbers: 2.1.1.258 (5-methyltetrahydrofolate:corrinoid/iron-sulfur protein Co-methyltransferase)

The same reaction in each source database:
- ModelSEED rxn42894: Methylated-corrinoid-Fe-S-Proteins + THF-GLU-N = H+ + MTAC
